D-alanine biosynthesis in Vibrio parahaemolyticus serotype O3:K6 (strain RIMD 2210633)

Class: Amino-acid biosynthesis

Sub-pathway: D-alanine from L-alanine
Step 1 of 1: Alanine racemase, gene alr (VP2734), UniProt Q87L78, EC 5.1.1.1
  L-alanine = D-alanine [RHEA:20249]
  Cofactors: pyridoxal 5'-phosphate
  Evidence for the pathway: by sequence model
